amitraz
Mus musculus, Comparative Toxicogenomics Database, MeSH C014983

Interactions in context:
- amitraz inhibits the reaction [Spiperone binds to DRD2 protein] (PMID 2833825)
